Pyruvate metabolism/TCA Reactions in Synechococcus elongatus PCC 7942
Subsystem of iJB785, a genome-scale metabolic model of Synechococcus elongatus PCC 7942. It holds 14 reactions and 17 genes.

- Fumarate + H2O ⇌ L-Malate in the cytosol. Fumarase (EC 4.2.1.2), encoded by SYNPCC7942_RS05170. Rhea 12463, 12461; KEGG R01082; MetaNetX MNXR99705.
- L-Malate + NADP+ ⇌ CO2 + NADPH + Pyruvate in the cytosol. Malic enzyme (NADP) (EC 1.1.1.40), encoded by SYNPCC7942_RS06635. Rhea 18255, 18256; KEGG R00216; MetaNetX MNXR101443.
- ATP + H2O + Pyruvate → AMP + 2 H+ + Phosphoenolpyruvate + Phosphate in the cytosol. Phosphoenolpyruvate synthase (EC 2.7.9.2), encoded by SYNPCC7942_RS04050. Rhea 11364, 11367; KEGG R00199; MetaNetX MNXR103140.
- Bicarbonate + Phosphoenolpyruvate → Oxaloacetate + Phosphate in the cytosol. Phosphoenolpyruvate carboxylase, encoded by SYNPCC7942_RS11450.
- Acetyl-CoA + H2O + Oxaloacetate → Citrate + CoA + H+ in the cytosol. Citrate synthase (EC 2.3.3.16, 2.3.3.1, 2.3.3.3), encoded by SYNPCC7942_RS03140. Rhea 16847, 16846; KEGG R00351; MetaNetX MNXR96920.
- Citrate ⇌ Isocitrate in the cytosol. Aconitate hydratase (EC 4.2.1.3), encoded by SYNPCC7942_RS04655. Rhea 10339, 10336; KEGG R01324; MetaNetX MNXR95384.
- Isocitrate + NADP+ → 2-Oxoglutarate + CO2 + NADPH in the cytosol. Isocitrate dehydrogenase (NADP) (EC 1.1.1.42), encoded by SYNPCC7942_RS08745. Rhea 19629, 19630; KEGG R00267; MetaNetX MNXR100781.
- ADP + H+ + Phosphoenolpyruvate → ATP + Pyruvate in the cytosol. Pyruvate kinase (EC 2.7.1.40), encoded by SYNPCC7942_RS00500. Rhea 18160, 18159; KEGG R00200; MetaNetX MNXR103371.
- D-Lactate + NAD+ ⇌ H+ + NADH + Pyruvate in the cytosol. D-lactate dehydrogenase (EC 1.1.1.28), encoded by SYNPCC7942_RS06885. Rhea 16370, 16371; KEGG R00704; MetaNetX MNXR101037.
- CoA + NAD+ + Pyruvate → Acetyl-CoA + CO2 + NADH in the cytosol. Pyruvate dehydrogenase (EC 1.8.1.4, 1.2.1.51, 1.2.4.1, 2.3.1.12), encoded by SYNPCC7942_RS05480 and SYNPCC7942_RS06135 and SYNPCC7942_RS00725 and SYNPCC7942_RS09865. Rhea 28043, 28045; KEGG R00209; MetaNetX MNXR102425.
- CoA + Flavodoxin (oxidized) - obsolete + H+ + Pyruvate → Acetyl-CoA + CO2 + Flavodoxin (reduced) - obsolete in the cytosol. Pyruvate flavodoxin oxidoreductase (EC 1.2.7.-, 1.2.7.1), encoded by SYNPCC7942_RS12115. KEGG R10866; MetaNetX MNXR102515.
- Acetaldehyde + H2O + NADP+ ⇌ Acetate + 2 H+ + NADPH in the cytosol. Aldehyde dehydrogenase (acetaldehyde, NADP) (EC 1.2.1.4, 1.2.1.-, 1.2.1.5), encoded by SYNPCC7942_RS02490. Rhea 25298, 25300; KEGG R00711; MetaNetX MNXR95750.
- Acetate + ATP ⇌ Acetyl phosphate + ADP in the cytosol. Acetate kinase (EC 2.7.2.15, 2.7.2.1), encoded by SYNPCC7942_RS10540. Rhea 11354, 11355; KEGG R00315; MetaNetX MNXR95269.
- Acetate + ATP + CoA → Acetyl-CoA + AMP + Diphosphate in the cytosol. Acetyl-CoA synthetase (EC 6.2.1.1), encoded by SYNPCC7942_RS06910. Rhea 23179, 23178; KEGG R00235; MetaNetX MNXR95413.